Data on one enzyme class from the literature (BRENDA)
Reaction: beta-D-ribopyranose = beta-D-ribofuranose

Natural substrates and products:
- beta-D-ribopyranose -> beta-D-ribofuranose; Escherichia coli [Ryu 2004]

Substrates and products:
- ribose pyranase RbsD binds both the beta-anomeric forms of D-ribose but not the alpha-anomeric forms of the sugar; Bacillus subtilis, Bacillus subtilis 168 [Kim 2003]
- beta-allopyranose -> beta-allofuranose; Escherichia coli [Ryu 2004]

Function:
- physiological function (the level of pyranase rbsD transcription increases markedly in a LacI-type transcription factor RbsR knockout mutant. In the presence of D-ribose, the level of rbsD mRNA in wild-type significantly increases but it does not show any change in the rbsR mutant); Escherichia coli [Shimada 2013]

Expression:
- up-regulated (the level of pyranase rbsD transcription increases markedly in a LacI-type transcription factor RbsR knockout mutant. In the presence of D-ribose, the level of rbsD mRNA in wild-type significantly increases but it does not show any change in the rbsR mutant); Escherichia coli [Shimada 2013]

Variants:
- D64N (mutant exhibits significantly reduced catalytic activity toward D-ribose); Escherichia coli [Lee 2009]
- H106A (the mutant enzyme retains one-third of the original pyranase activity, the mutant proteins are able to form an oligomer as is the case for the wild type, mutant binds to ribose as much as the wild type does,); Escherichia coli [Ryu 2004]
- H20A (mutation completely abolishes the pyranase activity, the mutant proteins are able to form an oligomer as is the case for the wild type, mutant binds to ribose as much as the wild type does,); Escherichia coli [Ryu 2004]
- H22A (mutant exhibits significantly reduced catalytic activity toward D-ribose); Escherichia coli [Lee 2009]
- Y111F (mutant exhibits significantly reduced catalytic activity toward D-ribose); Escherichia coli [Lee 2009]

Subunits:
- both decameric and larger oligomeric forms are able to refold/reassemble effectively in a spontaneous way after being completely unfolded; Escherichia coli [Feng 2006]
- the enzyme seems to require multimeric or dimeric structure for their enzymatic activity; Escherichia coli [Ryu 2004]
- decamer (10 * 14000, SDS-PAGE, main form plus apparently larger oligomeric forms); Escherichia coli [Feng 2006]

Molecular weight:
- 14000 Da (10 * 14000, SDS-PAGE, main form plus apparently larger oligomeric forms); Escherichia coli [Feng 2006]
- 150000 Da (PAGE); Escherichia coli [Feng 2006]

Crystal structure:
- to 1.9 A resolution. Protein assembles into four different oligomeric forms, among which the smallest homodimeric form is most abundant and would be the predominant species under physiological conditions. This homodimer has two fucose-binding sites that are devoid of the His-Asp dyad and catalytically inactive, indicating that the mutarotase and the pyranase activities appear dispensable in vertebrates; Mus musculus [Lee 2009]
- to 1.9 A resolution. Protein forms a decameric toroid with each active site formed by two adjacent subunits. While one subunit provides most of the fucose-interacting residues including a catalytic tyrosine residue, the other subunit provides a catalytic His-Asp dyad. This active-site feature is critical both for the mutarotase activity toward L-fucose and for the pyranase activity toward D-ribose; Escherichia coli [Lee 2009]
- to 2.3 A resolution. Protein shows a decameric toroidal assembly. The intersubunit cleft of the protein binds specific forms of D-ribose, but it does not have an enzyme activity toward the sugar; Bacillus subtilis [Kim 2003]

Renaturation:
- after being completely denatured in the presence of 8 M urea, isoform RbsD is able to refold and reassemble spontaneously. The oligomeric size of the protein appears to be fully recovered. Urea-induced disassembly occurs in a stepwise manner. The disassembly intermediates lose almost all their secondary structures. Reassembly of RbsD is a fast and apparently nonstepwise process; Escherichia coli [Feng 2006]

Enzyme: EC 5.4.99.62: D-ribose pyranase.
Class: Isomerases > Intramolecular transferases > Transferring other groups
Synonyms: FucU, RbsD
BRENDA pathways: degradation of pentoses
MetaCyc pathways: ribose phosphorylation
Protein:
- Escherichia coli [Shimada 2013]
- fucU (P0AEN8) (bifunctional L-fucose mutarotase, EC 5.1.3.29, and L-rhamnose mutarotase); Escherichia coli [Lee 2009]
- Fuom (Q8R2K1) (bifunctional L-fucose mutarotase, EC 5.1.3.29, and L-rhamnose mutarotase); Mus musculus [Lee 2009]
- rbsD (P04982); Escherichia coli [Ryu 2004, Feng 2006]
- rbsD (P36946); Bacillus subtilis, Bacillus subtilis 168 [Kim 2003]
Names used:
- FucU; Escherichia coli, Mus musculus [Lee 2009]
- RbsD; Escherichia coli, Bacillus subtilis [Ryu 2004, Shimada 2013, Kim 2003, Feng 2006]

References:
[Ryu 2004] Ryu, K.S.; Kim, C.; Kim, I.; Yoo, S.; Choi, B.S.; Park, C. NMR application probes a novel and ubiquitous family of enzymes that alter monosaccharide configuration (2004), J. Biol. Chem., 279, 25544-25548.
[Lee 2009] Lee, K.H.; Ryu, K.S.; Kim, M.S.; Suh, H.Y.; Ku, B.; Song, Y.L.; Ko, S.; Lee, W., Oh, B.H. Crystal structures and enzyme mechanisms of a dual fucose mutarotase/ribose pyranase (2009), J. Mol. Biol., 391, 178-191.
[Shimada 2013] Shimada, T.; Kori, A.; Ishihama, A. Involvement of the ribose operon repressor RbsR in regulation of purine nucleotide synthesis in Escherichia coli (2013), FEMS Microbiol. Lett., 344, 159-165.
[Kim 2003] Kim, M.S.; Shin, J.; Lee, W.; Lee, H.S.; Oh, B.H. Crystal structures of RbsD leading to the identification of cytoplasmic sugar-binding proteins with a novel folding architecture (2003), J. Biol. Chem., 278, 28173-28180.
[Feng 2006] Feng, Y.; Jiao, W.; Fu, X.; Chang, Z. Stepwise disassembly and apparent nonstepwise reassembly for the oligomeric RbsD protein (2006), Protein Sci., 15, 1441-1448.